# LKB1 (serine/threonine kinase 11)

Organism: Homo sapiens
Source: iPTMnet

Substrates (phosphorylation sites) (15):
- BRSK1 (BR serine/threonine kinase 1): T189 (UniProt); PMID 14976552
- BRSK2 (BR serine/threonine kinase 2): T174 (UniProt); PMID 14976552
- CDKN1A (cyclin dependent kinase inhibitor 1A): T80 (UniProt); PMID 25329316
- MARK1 (microtubule affinity regulating kinase 1): T215 (UniProt); PMID 14976552
- MARK2 (microtubule affinity regulating kinase 2): T208 (UniProt); PMID 14976552
- MARK3 (microtubule affinity regulating kinase 3): T211 (UniProt); PMID 14976552
- MARK4 (microtubule affinity regulating kinase 4): T214 (UniProt); PMID 14976552
- NUAK1 (NUAK family kinase 1): T211 (UniProt); PMID 14976552
- NUAK2 (NUAK family kinase 2): T208 (UniProt); PMID 14976552
- PRKAA2 (protein kinase AMP-activated catalytic subunit alpha 2): T172 (UniProt); PMID 15980064
- SIK1 (salt inducible kinase 1): T182 (UniProt); PMID 14976552
- SIK2 (salt inducible kinase 2): T175 (UniProt); PMID 14976552
- SIK3 (SIK family kinase 3): T221 (UniProt); PMID 14976552
- SNRK (SNF related kinase): T173 (UniProt); PMID 15733851
- STRADA (STE20 related adaptor alpha): T329 (UniProt); T419 (UniProt); PMID 12805220
